hsa-miR-3158-3p
Homo sapiens, miRTarBase

Content: experimentally tested microRNA to target interactions; genes are those of the organism named

Weak evidence from HITS-CLIP, PMID 19536157 (8):
- SAMD4A (sterile alpha motif domain containing 4A)
- DNAAF9 (dynein axonemal assembly factor 9)
- ENAH (ENAH actin regulator)
- NFASC (neurofascin)
- NLGN1 (neuroligin 1)
- PIGQ (phosphatidylinositol glycan anchor biosynthesis class Q)
- ENPP5 (ectonucleotide pyrophosphatase/phosphodiesterase family member 5)
- FBXO46 (F-box protein 46)

Weak evidence from HITS-CLIP, PMID 23313552 (2):
NLK, GATAD2B

Weak evidence from HITS-CLIP, PMID 23824327 (7):
- THSD7A (thrombospondin type 1 domain containing 7A)
- ZNF281 (zinc finger protein 281)
- NANOS1 (nanos C2HC-type zinc finger 1)
- CABP7 (calcium binding protein 7)
- UFD1 (ubiquitin recognition factor in ER associated degradation 1)
- MRTO4 (MRT4 homolog, ribosome maturation factor)
- GDAP1L1 (ganglioside induced differentiation associated protein 1 like 1)

Weak evidence from HITS-CLIP, PMID 27418678 (1):
RAB3IP

Weak evidence from PAR-CLIP, PMID 20371350 (2):
RRP7A ZCCHC14

Weak evidence from PAR-CLIP, PMID 21572407 (1):
KLHL15

Weak evidence from PAR-CLIP, PMID 22012620 (4):
- ANXA11 (annexin A11)
- ZNF704 (zinc finger protein 704)
- BCL7A (BAF chromatin remodeling complex subunit BCL7A)
- PLAG1 (PLAG1 zinc finger)

Weak evidence from PAR-CLIP, PMID 22100165 (2):
MMP15, CHST15

Weak evidence from PAR-CLIP, PMID 23446348 (2):
- CTC1 (CST telomere replication complex component 1)
- CDK2 (cyclin dependent kinase 2)

Weak evidence from PAR-CLIP, PMID 23592263 (8):
DDX6, XRCC6, MAP3K9, UBXN2B, AMOTL2, TXNIP, ZBTB39, FTSJ3

Weak evidence from PAR-CLIP, PMID 23708386 (1):
RTN2

Weak evidence from PAR-CLIP, PMID 26701625 (6):
C22orf39, FOSL1, LMNB2, MRPS18A, PTPRJ, RANGAP1

Weak evidence from PAR-CLIP, PMID 27292025 (2):
IGSF8, LSM4
